ricinoleate biosynthesis

Organisms with evidence: Ricinus communis
Source: PlantCyc 17.0

Identifier: PWY-6429
Pathway class: Fatty Acid Biosynthesis
Linked pathways: oleate -> stearate biosynthesis II (bacteria and plants); a 1-acyl-2-oleoyl-sn-glycero-3-phosphocholine -> stearate biosynthesis II (bacteria and plants)
Expected taxonomic range: Viridiplantae
References: PMID 9085577, 7624314, 1417766

Summary:
Plant oils contribute significantly to the calorie intake of humans and animals. Vegetable oils are extracted from a number of plant sources, soybean oil accounts for nearl 68% of vegetable oil production in the US. Apart from the major use as food, plant oils have several industrial uses. Lauric acid from coconut oil is extensively used in the manufacture of soaps and detergents. The kinds of fatty acid composition in different seed oils determine the quality and use of the oil. In addition, plants contain significant amounts of 2 hydroxy fatty acids in their spingolipids. In Ricinus communis which is the source of castor oil contains almost 90% ricinoleic acid D-(-)12-hydroxy-octadec-cis-9-enoic acid. This C18 hydroxy fatty acid ricinoleate is a rare one in nature and is particularly abundant in the seed triacylglycerols of castor bean. The fungus Claviceps purpurea which yields Ergot hydroxy fatty acids are found as esterifed to glycerol in triacylglycerols. These extend the ricinoleate molecules through the ester bonds and these lipids are referred to as estolids. ricinoleate is under large scale production for its use in a variety of compounds. Pyrolyzation of ricinoleate yields sebacic acid, which is used to produce some types of nylon. Sebacic acid also finds use as high temp greases for jet engines. ricinoleate occurs throughout the plant kingdom however, close relatives of some plants are not able to synthesize ricinoleate. This indicates the ability of synthesize ricinoleate has had multiple independent origins during evolution. Studies have shown that this enzyme shares homology with fatty acyl desaturase [PMID 7624314]. In developing castor bean, microsomal oleoyl phosphatidylcholine is the substrate for the delta 12 hydroxylase. The ricinoleate is released from the lipid membrane complex by the action of a specific phospholipase that oxygenates fatty acids. The delta 12 hydroxylation of oleate to form ricinoleate in developing castor bean is done by a mixed function oxygenase. It requires electron channeling from NADPH to the hydroxylase. The transfer from NAD(P)H to the site of hydroxylation is via cytochrome b5. It is similar to animal stearoyl-CoA desaturase [PMID 1417766].

Steps:
1. a 1-acyl-2-oleoyl-sn-glycero-3-phosphocholine + dioxygen + a ferrocytochrome b5 + H+ => a 1-acyl-2-ricinoleoyl-sn-glycero-3-phosphocholine + H2O + a ferricytochrome b5 (EC 1.14.18.4; PHOSPHATIDYLCHOLINE-12-MONOOXYGENASE-RXN)
   enzyme: oleate 12-hydroxylase [Ricinus communis], encoded by FAH12; evidence: PMID 9085577. Note: A cDNA clone was isolated from seeds of ricinus communis. The cDNA was recombinantly expressed in transgenic arabidopsis and Nicotiana. The cDNA encodes a gene named FAH12 it has 67% identity with arabodopsis oleate 12 desaturase. The protein sequence has 3 histidine rich motifs which are conserved across all membrane bound desaturases. The enzyme is specificaly expressed in seeds and where the product ricinoleic acid accumulates.
2. a 1-acyl-2-ricinoleoyl-sn-glycero-3-phosphocholine + H2O => a 2-lysophosphatidylcholine + ricinoleate + H+ (EC 3.1.1; RXN-15916)
   no enzyme is linked to this step in the database

Genes (1): FAH12
